MNXR164345: reaction in the MetaNetX namespace

Reaction: acinetobactin = pre-acinetobactin
Mass and charge balanced.

The same reaction in each source database:
- MetaCyc RXN-19471: pre-acinetobactin => acinetobactin
- ModelSEED rxn42659: H+ + acinetobactin = acinetobactin
